microRNA: hsa-miR-4466
Species: Homo sapiens
Database: miRTarBase
Content: experimentally tested microRNA to target interactions; genes are those of the organism named

Weak evidence from HITS-CLIP, PMID 21572407 (1):
- MAFF (MAF bZIP transcription factor F)

Weak evidence from HITS-CLIP, PMID 23313552 (3):
FNDC3B, LYRM4, STX4

Weak evidence from HITS-CLIP, PMID 23706177 (1):
- FLG2 (filaggrin 2)

Weak evidence from HITS-CLIP, PMID 23824327 (29):
- STRIP2 (striatin interacting protein 2)
- AKAP5 (A-kinase anchoring protein 5)
- POFUT4 (protein O-fucosyltransferase 4)
- HSD17B12 (hydroxysteroid 17-beta dehydrogenase 12)
- MICOS10 (mitochondrial contact site and cristae organizing system subunit 10)
- TFDP2 (transcription factor Dp-2)
- DNAJC10 (DnaJ heat shock protein family (Hsp40) member C10)
- CNNM3 (cyclin and CBS domain divalent metal cation transport mediator 3)
- PIP4P2 (phosphatidylinositol-4,5-bisphosphate 4-phosphatase 2)
- PRPF6 (pre-mRNA processing factor 6)
- INMT (indolethylamine N-methyltransferase)
- ESYT2 (extended synaptotagmin 2)
- VCPIP1 (valosin containing protein interacting protein 1)
- DSTYK (dual serine/threonine and tyrosine protein kinase)
- DIS3L (DIS3 like exosome 3'-5' exoribonuclease)
- GGA2 (golgi associated, gamma adaptin ear containing, ARF binding protein 2)
- INAVA (innate immunity activator)
- ZNF556 (zinc finger protein 556)
- FITM2 (fat storage inducing transmembrane protein 2)
- WDR17 (WD repeat domain 17)
- NFX1 (nuclear transcription factor, X-box binding 1)
- GMEB1 (glucocorticoid modulatory element binding protein 1)
- KIF1C (kinesin family member 1C)
- CYP51A1 (cytochrome P450 family 51 subfamily A member 1)
- ATP1B4 (ATPase Na+/K+ transporting family member beta 4)
- AAK1 (AP2 associated kinase 1)
- ZSCAN22 (zinc finger and SCAN domain containing 22)
- AGO3 (argonaute RISC catalytic component 3)
- SCD5 (stearoyl-CoA desaturase 5)

Weak evidence from HITS-CLIP, PMID 27418678 (1):
- NMNAT2 (nicotinamide nucleotide adenylyltransferase 2)

Weak evidence from PAR-CLIP, PMID 20371350 (2):
F2R MICAL2

Weak evidence from PAR-CLIP, PMID 22012620 (2):
- AACS (acetoacetyl-CoA synthetase)
- NAGK (N-acetylglucosamine kinase)

Weak evidence from PAR-CLIP, PMID 23592263 (2):
DDA1, REXO1

Weak evidence from PAR-CLIP, PMID 24398324 (1):
KMT2D

Weak evidence from PAR-CLIP, PMID 26701625 (7):
ATP6V0E1, CHERP, FOXK1, GATAD2A, LDHA, NUMA1, TBL3

Weak evidence from PAR-CLIP, PMID 27292025 (6):
MAPKAPK5 FFAR1 RPL10A KDM6B ARSA OTUD4
